UMP/CMP kinase
Rhea reaction RHEA:11600 (part 2 of 2)

Enzyme classification: EC 2.7.4.14, UMP/CMP kinase; EC 2.7.4.25, (d)CMP kinase
Equation: CMP + ATP = CDP + ADP
Left side:
- CMP [cytidine 5'-monophosphate(2−)]: CHEBI:60377; formula C9H12N3O8P, charge -2; SMILES Nc1ccn([C@@H]2O[C@H](COP(=O)([O-])[O-])[C@@H](O)[C@H]2O)c(=O)n1
- ATP [ATP(4−)]: CHEBI:30616; formula C10H12N5O13P3, charge -4; SMILES Nc1ncnc2c1ncn2[C@@H]1O[C@H](COP(=O)([O-])OP(=O)([O-])OP(=O)([O-])[O-])[C@@H](O)[C@H]1O
Right side:
- CDP [CDP(3−)]: CHEBI:58069; formula C9H12N3O11P2, charge -3; SMILES Nc1ccn([C@@H]2O[C@H](COP(=O)([O-])OP(=O)([O-])[O-])[C@@H](O)[C@H]2O)c(=O)n1
- ADP [ADP(3−)]: CHEBI:456216; formula C10H12N5O10P2, charge -3; SMILES Nc1ncnc2c1ncn2[C@@H]1O[C@H](COP(=O)([O-])OP(=O)([O-])[O-])[C@@H](O)[C@H]1O
Reaction SMILES (left to right): NC1=NC(=O)N([C@@H]2O[C@H](COP(=O)([O-])[O-])[C@@H](O)[C@H]2O)C=C1.NC1=NC=NC2=C1N=CN2[C@@H]1O[C@H](COP(=O)([O-])OP(=O)([O-])OP(=O)([O-])[O-])[C@@H](O)[C@H]1O>>NC1=NC(=O)N([C@@H]2O[C@H](COP(=O)([O-])OP(=O)([O-])[O-])[C@@H](O)[C@H]2O)C=C1.NC1=NC=NC2=C1N=CN2[C@@H]1O[C@H](COP(=O)([O-])OP(=O)([O-])[O-])[C@@H](O)[C@H]1O
Status: approved, chemically balanced.
Gene Ontology function: GO:0036430 CMP kinase activity
Cross-references: EcoCyc RXN-11832; MetaCyc RXN-11832; KEGG R00512
Specific form of: a ribonucleoside 5'-phosphate + ATP = a ribonucleoside 5'-diphosphate + ADP (RHEA:24036)

- Mycobacterium leprae (strain TN): cmk, Cytidylate kinase (Q49885; by sequence model)
- Mycobacterium tuberculosis (strain ATCC 25177 / H37Ra): cmk, Cytidylate kinase (A5U371; by sequence model)
- Mycobacterium tuberculosis (strain CDC 1551 / Oshkosh): cmk, Cytidylate kinase (P9WPA8; by sequence model)
- Mycolicibacterium paratuberculosis (strain ATCC BAA-968 / K-10) (Mycobacterium paratuberculosis): cmk, Cytidylate kinase (Q740D7; by sequence model)
- Mycoplasma capricolum subsp. capricolum (strain California kid / ATCC 27343 / NCTC 10154): cmk, Cytidylate kinase (Q2SRR6; by sequence model)
- Mycoplasma mycoides subsp. mycoides SC (strain CCUG 32753 / NCTC 10114 / PG1): cmk, Cytidylate kinase (Q6MTJ7; by sequence model)
- Mycoplasmoides gallisepticum (strain R(low / passage 15 / clone 2)) (Mycoplasma gallisepticum): cmk, Cytidylate kinase (Q7NBV1; by sequence model)
- Mycoplasmoides genitalium (strain ATCC 33530 / DSM 19775 / NCTC 10195 / G37) (Mycoplasma genitalium): cmk, Cytidylate kinase (P47572; by sequence model)
- Mycoplasmoides pneumoniae (strain ATCC 29342 / M129 / Subtype 1) (Mycoplasma pneumoniae): cmk, Cytidylate kinase (P75308; by sequence model)
- Mycoplasmopsis agalactiae (strain NCTC 10123 / CIP 59.7 / PG2) (Mycoplasma agalactiae): cmk, Cytidylate kinase (A5IZG6; by sequence model)
- Mycoplasmopsis pulmonis (strain UAB CTIP) (Mycoplasma pulmonis): cmk, Cytidylate kinase (Q98RC0; by sequence model)
- Mycoplasmopsis synoviae (strain 53) (Mycoplasma synoviae): cmk, Cytidylate kinase (Q4A6Q8; by sequence model)
- Natronomonas pharaonis (strain ATCC 35678 / DSM 2160 / CIP 103997 / JCM 8858 / NBRC 14720 / NCIMB 2260 / Gabara) (Halobacterium pharaonis): cmk, Cytidylate kinase (Q3IMV8; by sequence model)
- Neisseria gonorrhoeae (strain ATCC 700825 / FA 1090): cmk, Cytidylate kinase (Q5F904; by sequence model)
- Neisseria meningitidis serogroup A / serotype 4A (strain DSM 15465 / Z2491): cmk, Cytidylate kinase (P57064; by sequence model)
- Neisseria meningitidis serogroup B (strain ATCC BAA-335 / MC58): cmk, Cytidylate kinase (P57065; by sequence model)
- Neisseria meningitidis serogroup C / serotype 2a (strain ATCC 700532 / DSM 15464 / FAM18): cmk, Cytidylate kinase (A1KUC8; by sequence model)
- Nitratidesulfovibrio vulgaris (strain ATCC 29579 / DSM 644 / CCUG 34227 / NCIMB 8303 / VKM B-1760 / Hildenborough) (Desulfovibrio vulgaris): cmk, Cytidylate kinase (Q72DA1; by sequence model)
- Nitratidesulfovibrio vulgaris (strain DP4) (Desulfovibrio vulgaris): cmk, Cytidylate kinase (A1VEW5; by sequence model)
- Nitrobacter hamburgensis (strain DSM 10229 / NCIMB 13809 / X14): cmk, Cytidylate kinase (Q1QRT2; by sequence model)
- Nitrobacter winogradskyi (strain ATCC 25391 / DSM 10237 / CIP 104748 / NCIMB 11846 / Nb-255): cmk, Cytidylate kinase (Q3SW65; by sequence model)
- Nitrosococcus oceani (strain ATCC 19707 / BCRC 17464 / JCM 30415 / NCIMB 11848 / C-107): cmk, Cytidylate kinase (Q3JEN4; by sequence model)
- Nitrosomonas europaea (strain ATCC 19718 / CIP 103999 / KCTC 2705 / NBRC 14298): cmk, Cytidylate kinase (Q82TD5; by sequence model)
- Nitrosomonas eutropha (strain DSM 101675 / C91 / Nm57): cmk, Cytidylate kinase (Q0AIZ4; by sequence model)
- Nocardia farcinica (strain IFM 10152): cmk, Cytidylate kinase (Q5YY83; by sequence model)
- Nostoc sp. (strain PCC 7120 / SAG 25.82 / UTEX 2576): panC/cmk, Bifunctional pantoate ligase/cytidylate kinase (Q8YSZ3; by sequence model)
- Oceanobacillus iheyensis (strain DSM 14371 / CIP 107618 / JCM 11309 / KCTC 3954 / HTE831): cmk, Cytidylate kinase (Q8CXF5; by sequence model)
- Oleidesulfovibrio alaskensis (strain ATCC BAA-1058 / DSM 17464 / G20) (Desulfovibrio alaskensis): cmk, Cytidylate kinase (Q311Z5; by sequence model)
- Onion yellows phytoplasma (strain OY-M): cmk, Cytidylate kinase (Q6YQY4; by sequence model)
- Oryza sativa subsp. japonica (Rice): Os06g0109600, UMP-CMP kinase 1 (Q5VRN0; by sequence model); Os02g0778400, UMP-CMP kinase 4 (Q6K7H2; by sequence model); URA6, UMP-CMP kinase 3 (Q7XI40; by sequence model); Os04g0105500, UMP-CMP kinase 2 (Q7XMI0; by sequence model)
- Parabacteroides distasonis (strain ATCC 8503 / DSM 20701 / CIP 104284 / JCM 5825 / NCTC 11152): cmk, Cytidylate kinase (A6LIB2; by sequence model)
- Paraburkholderia phymatum (strain DSM 17167 / CIP 108236 / LMG 21445 / STM815) (Burkholderia phymatum): cmk, Cytidylate kinase (B2JF05; by sequence model)
- Paraburkholderia phytofirmans (strain DSM 17436 / LMG 22146 / PsJN) (Burkholderia phytofirmans): cmk, Cytidylate kinase (B2T629; by sequence model)
- Paraburkholderia xenovorans (strain LB400): cmk, Cytidylate kinase (Q13VC3; by sequence model)
- Paramagnetospirillum magneticum (strain ATCC 700264 / AMB-1) (Magnetospirillum magneticum): cmk, Cytidylate kinase (Q2VZA9; by sequence model)
- Parasynechococcus marenigrum (strain WH8102): panC/cmk, Bifunctional pantoate ligase/cytidylate kinase (Q7U4P0; by sequence model)
- Pasteurella multocida (strain Pm70): cmk, Cytidylate kinase (P57875; by sequence model)
- Pectobacterium atrosepticum (strain SCRI 1043 / ATCC BAA-672) (Erwinia carotovora subsp. atroseptica): cmk, Cytidylate kinase (Q6D402; by sequence model)
- Pectobacterium carotovorum subsp. carotovorum (strain PC1): cmk, Cytidylate kinase (C6DF66; by sequence model)
- Pediococcus pentosaceus (strain ATCC 25745 / CCUG 21536 / LMG 10740 / 183-1w): cmk, Cytidylate kinase (Q03F87; by sequence model)
- Pelodictyon phaeoclathratiforme (strain DSM 5477 / BU-1): cmk, Cytidylate kinase (B4SCU3; by sequence model)
- Pelotomaculum thermopropionicum (strain DSM 13744 / JCM 10971 / SI): cmk, Cytidylate kinase (A5D1V4; by sequence model)
- Phocaeicola vulgatus (strain ATCC 8482 / DSM 1447 / JCM 5826 / CCUG 4940 / NBRC 14291 / NCTC 11154) (Bacteroides vulgatus): cmk, Cytidylate kinase (A6L1P6; by sequence model)
- Photobacterium profundum (strain SS9): cmk, Cytidylate kinase (Q6LPE2; by sequence model)
- Photorhabdus laumondii subsp. laumondii (strain DSM 15139 / CIP 105565 / TT01) (Photorhabdus luminescens subsp. laumondii): cmk, Cytidylate kinase (Q7N6D4; by sequence model)
- Phytoplasma australiense: cmk, Cytidylate kinase (B1VAZ2; by sequence model)
- Phytoplasma mali (strain AT): cmk, Cytidylate kinase (B3R0E5; by sequence model)
- Polynucleobacter asymbioticus (strain DSM 18221 / CIP 109841 / QLW-P1DMWA-1) (Polynucleobacter necessarius subsp. asymbioticus): cmk, Cytidylate kinase (A4SW55; by sequence model)
- Polynucleobacter necessarius subsp. necessarius (strain STIR1): cmk, Cytidylate kinase (B1XVQ2; by sequence model)
- Pongo abelii (Sumatran orangutan) (Pongo pygmaeus abelii): AK4, Adenylate kinase 4, mitochondrial (Q5R421; by similarity)
- Porphyromonas gingivalis (strain ATCC 33277 / DSM 20709 / CIP 103683 / JCM 12257 / NCTC 11834 / 2561): cmk, Cytidylate kinase (B2RIH0; by sequence model)
- Porphyromonas gingivalis (strain ATCC BAA-308 / W83): cmk, Cytidylate kinase (Q7MWK7; by sequence model)
- Prochlorococcus marinus (strain AS9601): panC/cmk, Bifunctional pantoate ligase/cytidylate kinase (A2BTH1; by sequence model)
- Prochlorococcus marinus (strain MIT 9215): panC/cmk, Bifunctional pantoate ligase/cytidylate kinase (A8G795; by sequence model)
- Prochlorococcus marinus (strain MIT 9301): panC/cmk, Bifunctional pantoate ligase/cytidylate kinase (A3PF80; by sequence model)
- Prochlorococcus marinus (strain MIT 9303): panC/cmk, Bifunctional pantoate ligase/cytidylate kinase (A2CBX2; by sequence model)
- Prochlorococcus marinus (strain MIT 9312): panC/cmk, Bifunctional pantoate ligase/cytidylate kinase (Q318F2; by sequence model)
- Prochlorococcus marinus (strain MIT 9313): panC/cmk, Bifunctional pantoate ligase/cytidylate kinase (Q7V583; by sequence model)
- Prochlorococcus marinus (strain NATL1A): panC/cmk, Bifunctional pantoate ligase/cytidylate kinase (A2C536; by sequence model)
- Prochlorococcus marinus (strain NATL2A): panC/cmk, Bifunctional pantoate ligase/cytidylate kinase (Q46IM3; by sequence model)
- Prochlorococcus marinus (strain SARG / CCMP1375 / SS120): panC/cmk, Bifunctional pantoate ligase/cytidylate kinase (Q7V9S8; by sequence model)
- Prochlorococcus marinus subsp. pastoris (strain CCMP1986 / NIES-2087 / MED4): panC/cmk, Bifunctional pantoate ligase/cytidylate kinase (Q7UZR6; by sequence model)
- Proteus mirabilis (strain HI4320): cmk, Cytidylate kinase (B4ET26; by sequence model)
- Protochlamydia amoebophila (strain UWE25): cmk, Cytidylate kinase (Q6MEF6; by sequence model)
- Prunus armeniaca (Apricot) (Armeniaca vulgaris): UMP-CMP kinase (O24464; by sequence model)
- Pseudomonas aeruginosa (strain ATCC 15692 / DSM 22644 / CIP 104116 / JCM 14847 / LMG 12228 / 1C / PRS 101 / PAO1): cmk, Cytidylate kinase (Q9HZ70; by sequence model)
- Pseudomonas aeruginosa (strain LESB58): cmk, Cytidylate kinase (B7VAL6; by sequence model)
- Pseudomonas aeruginosa (strain UCBPP-PA14): cmk, Cytidylate kinase (Q02PW9; by sequence model)
- Pseudomonas entomophila (strain DSM 28517 / CCUG 61470 / CECT 7985 / L48): cmk, Cytidylate kinase (Q1ID99; by sequence model)
- Pseudomonas fluorescens (strain ATCC BAA-477 / NRRL B-23932 / Pf-5): cmk, Cytidylate kinase (Q4K8N2; by sequence model)
- Pseudomonas fluorescens (strain Pf0-1): cmk, Cytidylate kinase (Q3K8U4; by sequence model)
- Pseudomonas fluorescens (strain SBW25): cmk, Cytidylate kinase (C3K6J9; by sequence model)
- Pseudomonas paraeruginosa (strain DSM 24068 / PA7) (Pseudomonas aeruginosa (strain PA7)): cmk, Cytidylate kinase (A6V2R2; by sequence model)
- Pseudomonas putida (strain ATCC 47054 / DSM 6125 / CFBP 8728 / NCIMB 11950 / KT2440): cmk, Cytidylate kinase (Q88M04; by sequence model)
- Pseudomonas putida (strain GB-1): cmk, Cytidylate kinase (B0KTY0; by sequence model)
- Pseudomonas putida (strain W619): cmk, Cytidylate kinase (B1J5H0; by sequence model)
- Pseudomonas savastanoi pv. phaseolicola (strain 1448A / Race 6) (Pseudomonas syringae pv. phaseolicola (strain 1448A / Race 6)): cmk, Cytidylate kinase (Q48FN1; by sequence model)
- Pseudomonas syringae pv. syringae (strain B728a): cmk, Cytidylate kinase (Q4ZQ97; by sequence model)
- Pseudomonas syringae pv. tomato (strain ATCC BAA-871 / DC3000): cmk, Cytidylate kinase (Q885T2; by sequence model)
- Pseudothermotoga lettingae (strain ATCC BAA-301 / DSM 14385 / NBRC 107922 / TMO) (Thermotoga lettingae): cmk, Cytidylate kinase (A8F7R9; by sequence model)
- Pyrobaculum aerophilum (strain ATCC 51768 / DSM 7523 / JCM 9630 / CIP 104966 / NBRC 100827 / IM2): cmk, Cytidylate kinase (Q8ZTJ1; by sequence model)
- Pyrobaculum arsenaticum (strain DSM 13514 / JCM 11321 / PZ6): cmk, Cytidylate kinase (A4WKL0; by sequence model)
- Pyrobaculum calidifontis (strain DSM 21063 / JCM 11548 / VA1): cmk, Cytidylate kinase (A3MV67; by sequence model)
- Pyrobaculum islandicum (strain DSM 4184 / JCM 9189 / GEO3): cmk, Cytidylate kinase (A1RRJ5; by sequence model)
- Pyrobaculum neutrophilum (strain DSM 2338 / JCM 9278 / NBRC 100436 / V24Sta) (Thermoproteus neutrophilus): cmk, Cytidylate kinase (B1YAJ8; by sequence model)
- Pyrococcus abyssi (strain GE5 / Orsay): cmk, Cytidylate kinase (Q9UZJ6)
- Pyrococcus furiosus (strain ATCC 43587 / DSM 3638 / JCM 8422 / Vc1): cmk, Cytidylate kinase (Q8U2L4; by sequence model)
- Pyrococcus horikoshii (strain ATCC 700860 / DSM 12428 / JCM 9974 / NBRC 100139 / OT-3): cmk, Cytidylate kinase (O58988)
- Ralstonia nicotianae (strain ATCC BAA-1114 / GMI1000) (Ralstonia solanacearum): cmk, Cytidylate kinase (Q8Y0Y5; by sequence model)
- Ralstonia pickettii (strain 12J): cmk, Cytidylate kinase (B2U887; by sequence model)
- Rattus norvegicus (Rat): Cmpk1, UMP-CMP kinase (Q4KM73; by sequence model); Ak4, Adenylate kinase 4, mitochondrial (Q9WUS0; by similarity)
- Rhizobium meliloti (strain 1021) (Ensifer meliloti) (Sinorhizobium meliloti): cmk, Cytidylate kinase (Q92SV4; by sequence model)
- Rhodococcus jostii (strain RHA1): cmk, Cytidylate kinase (Q0SI81; by sequence model)
- Rhodococcus opacus (strain B4): cmk, Cytidylate kinase (C1ASX3; by sequence model)
- Rhodopirellula baltica (strain DSM 10527 / NCIMB 13988 / SH1): cmk, Cytidylate kinase (Q7UEW6; by sequence model)
- Rhodopseudomonas palustris (strain ATCC BAA-98 / CGA009): cmk, Cytidylate kinase (Q6NDP2; by sequence model)
- Rhodopseudomonas palustris (strain BisA53): cmk, Cytidylate kinase (Q07UH9; by sequence model)
- Rhodopseudomonas palustris (strain BisB18): cmk, Cytidylate kinase (Q21CB3; by sequence model)
- Rhodopseudomonas palustris (strain BisB5): cmk, Cytidylate kinase (Q13EQ8; by sequence model)
- Rhodopseudomonas palustris (strain HaA2): cmk, Cytidylate kinase (Q2J2F8; by sequence model)
- Rhodopseudomonas palustris (strain TIE-1): cmk, Cytidylate kinase (B3Q5Z9; by sequence model)
- Rhodospirillum rubrum (strain ATCC 11170 / ATH 1.1.1 / DSM 467 / LMG 4362 / NCIMB 8255 / S1): cmk, Cytidylate kinase (Q2RXP6; by sequence model)
- Rickettsia africae (strain ESF-5): cmk, Cytidylate kinase (C3PNP6; by sequence model)
- Rickettsia akari (strain Hartford): cmk, Cytidylate kinase (A8GNZ6; by sequence model)
- Rickettsia bellii (strain OSU 85-389): cmk, Cytidylate kinase (A8GX62; by sequence model)
- Rickettsia bellii (strain RML369-C): cmk, Cytidylate kinase (Q1RJH0; by sequence model)
- Rickettsia canadensis (strain McKiel): cmk, Cytidylate kinase (A8EYM7; by sequence model)
- Rickettsia conorii (strain ATCC VR-613 / Malish 7): cmk, Cytidylate kinase (Q92HM3; by sequence model)
- Rickettsia felis (strain ATCC VR-1525 / URRWXCal2) (Rickettsia azadi): cmk, Cytidylate kinase (Q4ULF2; by sequence model)
- Rickettsia peacockii (strain Rustic): cmk, Cytidylate kinase (C4K1D2; by sequence model)
- Rickettsia prowazekii (strain Madrid E): cmk, Cytidylate kinase (Q9ZD27; by sequence model)
- Rickettsia rickettsii (strain Iowa): cmk, Cytidylate kinase (B0BXZ0; by sequence model)
- Rickettsia rickettsii (strain Sheila Smith): cmk, Cytidylate kinase (A8GSH6; by sequence model)
- Rickettsia typhi (strain ATCC VR-144 / Wilmington): cmk, Cytidylate kinase (Q68WL3; by sequence model)
- Roseiflexus castenholzii (strain DSM 13941 / HLO8): cmk, Cytidylate kinase (A7NHN1; by sequence model)
- Saccharolobus islandicus (strain L.S.2.15 / Lassen #1) (Sulfolobus islandicus): cmk, Cytidylate kinase (C3MQ86; by sequence model)
- Saccharolobus islandicus (strain M.14.25 / Kamchatka #1) (Sulfolobus islandicus): cmk, Cytidylate kinase (C3MVX8; by sequence model)
- Saccharolobus islandicus (strain M.16.27) (Sulfolobus islandicus): cmk, Cytidylate kinase (C3N5V4; by sequence model)
- Saccharolobus islandicus (strain M.16.4 / Kamchatka #3) (Sulfolobus islandicus): cmk, Cytidylate kinase (C4KHI3; by sequence model)
- Saccharolobus islandicus (strain Y.G.57.14 / Yellowstone #1) (Sulfolobus islandicus): cmk, Cytidylate kinase (C3NEH0; by sequence model)
- Saccharolobus islandicus (strain Y.N.15.51 / Yellowstone #2) (Sulfolobus islandicus): cmk, Cytidylate kinase (C3NH82; by sequence model)
- Saccharolobus solfataricus (strain ATCC 35092 / DSM 1617 / JCM 11322 / P2) (Sulfolobus solfataricus): cmk, Cytidylate kinase (Q9UX81)
- Saccharophagus degradans (strain 2-40 / ATCC 43961 / DSM 17024): cmk, Cytidylate kinase (Q21IS9; by sequence model)
- Salinibacter ruber (strain DSM 13855 / M31): cmk, Cytidylate kinase (Q2S1M6; by sequence model)
- Salmonella agona (strain SL483): cmk, Cytidylate kinase (B5F163; by sequence model)
- Salmonella arizonae (strain ATCC BAA-731 / CDC346-86 / RSK2980): cmk, Cytidylate kinase (A9MHX2; by sequence model)
- Salmonella choleraesuis (strain SC-B67): cmk, Cytidylate kinase (Q57R21; by sequence model)
- Salmonella dublin (strain CT_02021853): cmk, Cytidylate kinase (B5FQ53; by sequence model)
- Salmonella enteritidis PT4 (strain P125109): cmk, Cytidylate kinase (B5QZB4; by sequence model)
- Salmonella gallinarum (strain 287/91 / NCTC 13346): cmk, Cytidylate kinase (B5R8J7; by sequence model)
- Salmonella heidelberg (strain SL476): cmk, Cytidylate kinase (B4TD40; by sequence model)
- Salmonella newport (strain SL254): cmk, Cytidylate kinase (B4T144; by sequence model)
- Salmonella paratyphi A (strain AKU_12601): cmk, Cytidylate kinase (B5BBP7; by sequence model)
- Salmonella paratyphi A (strain ATCC 9150 / SARB42): cmk, Cytidylate kinase (Q5PGG7; by sequence model)
- Salmonella paratyphi B (strain ATCC BAA-1250 / SPB7): cmk, Cytidylate kinase (A9N7V4; by sequence model)
- Salmonella paratyphi C (strain RKS4594): cmk, Cytidylate kinase (C0PXU6; by sequence model)
- Salmonella schwarzengrund (strain CVM19633): cmk, Cytidylate kinase (B4TRU1; by sequence model)
- Salmonella typhi: cmk, Cytidylate kinase (Q8Z803; by sequence model)
- Salmonella typhimurium (strain LT2 / SGSC1412 / ATCC 700720): cmk, Cytidylate kinase (Q8ZQC4; by sequence model)
- Serratia proteamaculans (strain 568): cmk, Cytidylate kinase (A8GCH2; by sequence model)
- Shewanella amazonensis (strain ATCC BAA-1098 / SB2B): cmk, Cytidylate kinase (A1S6D4; by sequence model)
- Shewanella baltica (strain OS155 / ATCC BAA-1091): cmk, Cytidylate kinase (A3D4A7; by sequence model)
- Shewanella baltica (strain OS185): cmk, Cytidylate kinase (A6WNM9; by sequence model)
- Shewanella baltica (strain OS195): cmk, Cytidylate kinase (A9L2X6; by sequence model)
- Shewanella baltica (strain OS223): cmk, Cytidylate kinase (B8EA96; by sequence model)
- Shewanella denitrificans (strain OS217 / ATCC BAA-1090 / DSM 15013): cmk, Cytidylate kinase (Q12NE0; by sequence model)
- Shewanella frigidimarina (strain NCIMB 400): cmk, Cytidylate kinase (Q081U5; by sequence model)
- Shewanella halifaxensis (strain HAW-EB4): cmk, Cytidylate kinase (B0TT44; by sequence model)
- Shewanella loihica (strain ATCC BAA-1088 / PV-4): cmk, Cytidylate kinase (A3QEC1; by sequence model)
- Shewanella oneidensis (strain ATCC 700550 / JCM 31522 / CIP 106686 / LMG 19005 / NCIMB 14063 / MR-1): cmk, Cytidylate kinase (Q8EEH9; by sequence model)
- Shewanella pealeana (strain ATCC 700345 / ANG-SQ1): cmk, Cytidylate kinase (A8H4A5; by sequence model)
- Shewanella piezotolerans (strain WP3 / JCM 13877): cmk, Cytidylate kinase (B8CMH3; by sequence model)
- Shewanella putrefaciens (strain CN-32 / ATCC BAA-453): cmk, Cytidylate kinase (A4Y731; by sequence model)
- Shewanella sediminis (strain HAW-EB3): cmk, Cytidylate kinase (A8FVN5; by sequence model)
- Shewanella sp. (strain ANA-3): cmk, Cytidylate kinase (A0KWN8; by sequence model)
- Shewanella sp. (strain MR-4): cmk, Cytidylate kinase (Q0HIX0; by sequence model)
- Shewanella sp. (strain MR-7): cmk, Cytidylate kinase (Q0HV12; by sequence model)
- Shewanella sp. (strain W3-18-1): cmk, Cytidylate kinase (A1RJF9; by sequence model)
- Shewanella woodyi (strain ATCC 51908 / MS32): cmk, Cytidylate kinase (B1KF48; by sequence model)
- Shigella boydii serotype 18 (strain CDC 3083-94 / BS512): cmk, Cytidylate kinase (B2TUH1; by sequence model)
- Shigella boydii serotype 4 (strain Sb227): cmk, Cytidylate kinase (Q31YU0; by sequence model)
- Shigella dysenteriae serotype 1 (strain Sd197): cmk, Cytidylate kinase (Q32E30; by sequence model)
- Shigella flexneri: cmk, Cytidylate kinase (Q83LP1; by sequence model)
- Shigella flexneri serotype 5b (strain 8401): cmk, Cytidylate kinase (Q0SX05; by sequence model)
- Shigella sonnei (strain Ss046): cmk, Cytidylate kinase (Q3Z3L1; by sequence model)
- Shouchella clausii (strain KSM-K16) (Alkalihalobacillus clausii): cmk, Cytidylate kinase (Q5WGU8; by sequence model)
- Sinorhizobium medicae (strain WSM419) (Ensifer medicae): cmk, Cytidylate kinase (A6UF45; by sequence model)
- Sodalis glossinidius (strain morsitans): cmk, Cytidylate kinase (Q2NUA8; by sequence model)
- Solibacter usitatus (strain Ellin6076): cmk, Cytidylate kinase (Q02CZ9; by sequence model)
- Staphylococcus aureus (strain COL): cmk, Cytidylate kinase (Q5HFU6; by sequence model)
- Staphylococcus aureus (strain JH1): cmk, Cytidylate kinase (A6U1U6; by sequence model)
- Staphylococcus aureus (strain JH9): cmk, Cytidylate kinase (A5IT05; by sequence model)
- Staphylococcus aureus (strain MRSA252): cmk, Cytidylate kinase (Q6GGT4; by sequence model)
- Staphylococcus aureus (strain MSSA476): cmk, Cytidylate kinase (Q6G986; by sequence model)
- Staphylococcus aureus (strain MW2): cmk, Cytidylate kinase (P63807; by sequence model)
- Staphylococcus aureus (strain Mu3 / ATCC 700698): cmk, Cytidylate kinase (A7X2I6; by sequence model)
- Staphylococcus aureus (strain Mu50 / ATCC 700699): cmk, Cytidylate kinase (P63805; by sequence model)
- Staphylococcus aureus (strain N315): cmk, Cytidylate kinase (P63806; by sequence model)
- Staphylococcus aureus (strain Newman): cmk, Cytidylate kinase (A6QH26; by sequence model)
- Staphylococcus aureus (strain USA300 / TCH1516): cmk, Cytidylate kinase (A8Z457; by sequence model)
- Staphylococcus aureus (strain bovine RF122 / ET3-1): cmk, Cytidylate kinase (Q2YY79; by sequence model)
- Staphylococcus carnosus (strain TM300): cmk, Cytidylate kinase (B9DNU7; by sequence model)
- Staphylococcus epidermidis (strain ATCC 12228 / FDA PCI 1200): cmk, Cytidylate kinase (Q8CSH5; by sequence model)
- Staphylococcus epidermidis (strain ATCC 35984 / DSM 28319 / BCRC 17069 / CCUG 31568 / BM 3577 / RP62A): cmk, Cytidylate kinase (Q5HP68; by sequence model)
- Staphylococcus haemolyticus (strain JCSC1435): cmk, Cytidylate kinase (Q4L6I2; by sequence model)
- Staphylococcus saprophyticus subsp. saprophyticus (strain ATCC 15305 / DSM 20229 / NCIMB 8711 / NCTC 7292 / S-41): cmk, Cytidylate kinase (Q49XT1; by sequence model)
- Staphylothermus marinus (strain ATCC 43588 / DSM 3639 / JCM 9404 / F1): cmk, Cytidylate kinase (A3DND3; by sequence model)
- Stenotrophomonas maltophilia (strain K279a): cmk, Cytidylate kinase (B2FNP4; by sequence model)
- Stenotrophomonas maltophilia (strain R551-3): cmk, Cytidylate kinase (B4SSV1; by sequence model)
- Streptococcus agalactiae serotype III (strain NEM316): cmk, Cytidylate kinase (Q8E4E6; by sequence model)
- Streptococcus agalactiae serotype Ia (strain ATCC 27591 / A909 / CDC SS700): cmk, Cytidylate kinase (Q3K0C7; by sequence model)
- Streptococcus agalactiae serotype V (strain ATCC BAA-611 / 2603 V/R): cmk, Cytidylate kinase (Q8DYT8; by sequence model)
- Streptococcus equi subsp. equi (strain 4047): cmk, Cytidylate kinase (C0M8S8; by sequence model)
- Streptococcus equi subsp. zooepidemicus (strain MGCS10565): cmk, Cytidylate kinase (B4U2J8; by sequence model)
- Streptococcus gordonii (strain Challis / ATCC 35105 / BCRC 15272 / CH1 / DL1 / V288): cmk, Cytidylate kinase (A8AX10; by sequence model)
- Streptococcus mutans serotype c (strain ATCC 700610 / UA159): cmk, Cytidylate kinase (Q8DV23; by sequence model)
- Streptococcus pneumoniae (strain 70585): cmk, Cytidylate kinase (C1C8J2; by sequence model)
- Streptococcus pneumoniae (strain ATCC 700669 / Spain 23F-1): cmk, Cytidylate kinase (B8ZM16; by sequence model)
- Streptococcus pneumoniae (strain ATCC BAA-255 / R6): cmk, Cytidylate kinase (Q8DNY9; by sequence model)
- Streptococcus pneumoniae (strain CGSP14): cmk, Cytidylate kinase (B2IRB6; by sequence model)
- Streptococcus pneumoniae (strain Hungary19A-6): cmk, Cytidylate kinase (B1ID16; by sequence model)
- Streptococcus pneumoniae (strain JJA): cmk, Cytidylate kinase (C1CFI5; by sequence model)
- Streptococcus pneumoniae (strain P1031): cmk, Cytidylate kinase (C1CLU8; by sequence model)
- Streptococcus pneumoniae (strain Taiwan19F-14): cmk, Cytidylate kinase (C1CSM2; by sequence model)
- Streptococcus pneumoniae serotype 19F (strain G54): cmk, Cytidylate kinase (B5E6P3; by sequence model)
- Streptococcus pneumoniae serotype 2 (strain D39 / NCTC 7466): cmk, Cytidylate kinase (Q04JF3; by sequence model)
- Streptococcus pneumoniae serotype 4 (strain ATCC BAA-334 / TIGR4): cmk, Cytidylate kinase (Q97PK6; by sequence model)
- Streptococcus pyogenes serotype M1: cmk, Cytidylate kinase (Q9A0F0; by sequence model)
- Streptococcus pyogenes serotype M12 (strain MGAS2096): cmk, Cytidylate kinase (Q1JCH3; by sequence model)
- Streptococcus pyogenes serotype M12 (strain MGAS9429): cmk, Cytidylate kinase (Q1JMF1; by sequence model)
- Streptococcus pyogenes serotype M18 (strain MGAS8232): cmk, Cytidylate kinase (Q8P1H8; by sequence model)
- Streptococcus pyogenes serotype M2 (strain MGAS10270): cmk, Cytidylate kinase (Q1JHJ8; by sequence model)
- Streptococcus pyogenes serotype M28 (strain MGAS6180): cmk, Cytidylate kinase (Q48U95; by sequence model)
- Streptococcus pyogenes serotype M3 (strain ATCC BAA-595 / MGAS315): cmk, Cytidylate kinase (P0DA38; by sequence model)
- Streptococcus pyogenes serotype M3 (strain SSI-1): cmk, Cytidylate kinase (P0DA39; by sequence model)
- Streptococcus pyogenes serotype M4 (strain MGAS10750): cmk, Cytidylate kinase (Q1J7B9; by sequence model)
- Streptococcus pyogenes serotype M49 (strain NZ131): cmk, Cytidylate kinase (B5XKT7; by sequence model)
- Streptococcus pyogenes serotype M5 (strain Manfredo): cmk, Cytidylate kinase (A2RF85; by sequence model)
- Streptococcus pyogenes serotype M6 (strain ATCC BAA-946 / MGAS10394): cmk, Cytidylate kinase (Q5XCU3; by sequence model)
- Streptococcus sanguinis (strain SK36): cmk, Cytidylate kinase (A3CNZ0; by sequence model)
- Streptococcus suis (strain 05ZYH33): cmk, Cytidylate kinase (A4VVU8; by sequence model)
- Streptococcus suis (strain 98HAH33): cmk, Cytidylate kinase (A4W254; by sequence model)
- Streptococcus thermophilus (strain ATCC BAA-250 / LMG 18311): cmk, Cytidylate kinase (Q5M469; by sequence model)
- Streptococcus thermophilus (strain ATCC BAA-491 / LMD-9): cmk, Cytidylate kinase (Q03KI8; by sequence model)
- Streptococcus thermophilus (strain CNRZ 1066): cmk, Cytidylate kinase (Q5LZL6; by sequence model)
- Streptococcus uberis (strain ATCC BAA-854 / 0140J): cmk, Cytidylate kinase (B9DU39; by sequence model)
- Streptomyces avermitilis (strain ATCC 31267 / DSM 46492 / JCM 5070 / NBRC 14893 / NCIMB 12804 / NRRL 8165 / MA-4680): cmk, Cytidylate kinase (Q828Y9; by sequence model)
- Streptomyces coelicolor (strain ATCC BAA-471 / A3(2) / M145): cmk, Cytidylate kinase (Q9EWW6; by sequence model)
- Streptomyces griseus subsp. griseus (strain JCM 4626 / CBS 651.72 / NBRC 13350 / KCC S-0626 / ISP 5235): cmk, Cytidylate kinase (B1W221; by sequence model)
- Stutzerimonas stutzeri (strain A1501) (Pseudomonas stutzeri): cmk, Cytidylate kinase (A4VLZ2; by sequence model)
- Sulfolobus acidocaldarius (strain ATCC 33909 / DSM 639 / JCM 8929 / NBRC 15157 / NCIMB 11770): cmk, Cytidylate kinase (O05982)
- Sulfurisphaera tokodaii (strain DSM 16993 / JCM 10545 / NBRC 100140 / 7) (Sulfolobus tokodaii): cmk, Cytidylate kinase (Q975K7; by sequence model)
- Sus scrofa (Pig): CMPK1, UMP-CMP kinase (Q29561; by sequence model)
- Symbiobacterium thermophilum (strain DSM 24528 / JCM 14929 / IAM 14863 / T): cmk, Cytidylate kinase (Q67NU0; by sequence model)
- Synechococcus elongatus (strain ATCC 33912 / PCC 7942 / FACHB-805) (Anacystis nidulans R2): panC/cmk, Bifunctional pantoate ligase/cytidylate kinase (Q31P38; by sequence model)
- Synechococcus sp. (strain ATCC 27144 / PCC 6301 / SAUG 1402/1) (Anacystis nidulans): panC/cmk, Bifunctional pantoate ligase/cytidylate kinase (Q5N530; by sequence model)
- Synechococcus sp. (strain CC9311): panC/cmk, Bifunctional pantoate ligase/cytidylate kinase (Q0ICW2; by sequence model)
- Synechococcus sp. (strain CC9605): panC/cmk, Bifunctional pantoate ligase/cytidylate kinase (Q3AMJ0; by sequence model)
- Synechococcus sp. (strain CC9902): panC/cmk, Bifunctional pantoate ligase/cytidylate kinase (Q3AUV1; by sequence model)
- Synechococcus sp. (strain JA-2-3B'a(2-13)) (Cyanobacteria bacterium Yellowstone B-Prime): panC/cmk, Bifunctional pantoate ligase/cytidylate kinase (Q2JJ30; by sequence model)
- Synechococcus sp. (strain JA-3-3Ab) (Cyanobacteria bacterium Yellowstone A-Prime): panC/cmk, Bifunctional pantoate ligase/cytidylate kinase (Q2JRH9; by sequence model)
- Synechococcus sp. (strain RCC307): panC/cmk, Bifunctional pantoate ligase/cytidylate kinase (A5GVR3; by sequence model)
- Synechococcus sp. (strain WH7803): panC/cmk, Bifunctional pantoate ligase/cytidylate kinase (A5GIY5; by sequence model)
- Synechocystis sp. (strain ATCC 27184 / PCC 6803 / Kazusa): panC/cmk, Bifunctional pantoate ligase/cytidylate kinase (Q55074; by sequence model)
- Syntrophobacter fumaroxidans (strain DSM 10017 / MPOB): cmk, Cytidylate kinase (A0LK48; by sequence model)
- Syntrophotalea carbinolica (strain DSM 2380 / NBRC 103641 / GraBd1) (Pelobacter carbinolicus): cmk, Cytidylate kinase (Q3A3D2; by sequence model)
- Thermococcus kodakarensis (strain ATCC BAA-918 / JCM 12380 / KOD1) (Pyrococcus kodakaraensis (strain KOD1)): cmk, Cytidylate kinase (Q5JJE3; by sequence model)
- Thermococcus sibiricus (strain DSM 12597 / MM 739): cmk, Cytidylate kinase (C6A187; by sequence model)
- Thermodesulfovibrio yellowstonii (strain ATCC 51303 / DSM 11347 / YP87): cmk, Cytidylate kinase (B5YH69; by sequence model)
- Thermoplasma acidophilum (strain ATCC 25905 / DSM 1728 / JCM 9062 / NBRC 15155 / AMRC-C165): cmk, Cytidylate kinase (Q9HIT3)
- Thermoplasma volcanium (strain ATCC 51530 / DSM 4299 / JCM 9571 / NBRC 15438 / GSS1): cmk, Cytidylate kinase (Q97BV0; by sequence model)
- Thermosipho africanus (strain TCF52B): cmk, Cytidylate kinase (B7IE32; by sequence model)
- Thermosipho melanesiensis (strain DSM 12029 / CIP 104789 / BI429): cmk, Cytidylate kinase (A6LNG5; by sequence model)
- Thermosynechococcus vestitus (strain NIES-2133 / IAM M-273 / BP-1): panC/cmk, Bifunctional pantoate ligase/cytidylate kinase (Q8DG73; by sequence model)
- Thermotoga maritima (strain ATCC 43589 / DSM 3109 / JCM 10099 / NBRC 100826 / MSB8): cmk, Cytidylate kinase (Q9X1F6; by sequence model)
- Thermotoga neapolitana (strain ATCC 49049 / DSM 4359 / NBRC 107923 / NS-E): cmk, Cytidylate kinase (B9K8E3; by sequence model)
- Thermotoga petrophila (strain ATCC BAA-488 / DSM 13995 / JCM 10881 / RKU-1): cmk, Cytidylate kinase (A5IME2; by sequence model)
- Thermotoga sp. (strain RQ2): cmk, Cytidylate kinase (B1LBI1; by sequence model)
- Thermus thermophilus (strain ATCC 27634 / DSM 579 / HB8): cmk, Cytidylate kinase (Q5SL35; by sequence model)
- Thermus thermophilus (strain ATCC BAA-163 / DSM 7039 / HB27): cmk, Cytidylate kinase (Q72LH0; by sequence model)
- Treponema pallidum (strain DSM 117211 / Nichols): cmk, Cytidylate kinase (O83362)
- Trichodesmium erythraeum (strain IMS101): panC/cmk, Bifunctional pantoate ligase/cytidylate kinase (Q110U9; by sequence model)
- Trichormus variabilis (strain ATCC 29413 / PCC 7937) (Anabaena variabilis): panC/cmk, Bifunctional pantoate ligase/cytidylate kinase (Q3MEJ8; by sequence model)
- Ureaplasma parvum serovar 3 (strain ATCC 27815 / 27 / NCTC 11736): cmk, Cytidylate kinase (B1AIY1; by sequence model)
- Ureaplasma parvum serovar 3 (strain ATCC 700970): cmk, Cytidylate kinase (Q9PQE9; by sequence model)
- Ureaplasma urealyticum serovar 10 (strain ATCC 33699 / Western): cmk, Cytidylate kinase (B5ZBF2; by sequence model)
- Vairimorpha ceranae (strain BRL01) (Microsporidian parasite) (Nosema ceranae): NCER_101209, Probable cytidylate kinase (C4V9G9)
- Vibrio atlanticus (strain LGP32) (Vibrio splendidus (strain Mel32)): cmk, Cytidylate kinase (B7VH34; by sequence model)
- Vibrio campbellii (strain ATCC BAA-1116): cmk, Cytidylate kinase (A7MUP2; by sequence model)
- Vibrio cholerae serotype O1 (strain ATCC 39315 / El Tor Inaba N16961): cmk, Cytidylate kinase (Q9KQT2; by sequence model)
- Vibrio parahaemolyticus serotype O3:K6 (strain RIMD 2210633): cmk, Cytidylate kinase (Q87N44; by sequence model)
- Vibrio vulnificus (strain CMCP6): cmk, Cytidylate kinase (Q8D8J1; by sequence model)
- Vibrio vulnificus (strain YJ016): cmk, Cytidylate kinase (Q7MLX7; by sequence model)
- Xanthobacter versatilis: cmk, Cytidylate kinase (A7IEB7; by sequence model)
- Xanthomonas campestris pv. campestris (strain 8004): cmk, Cytidylate kinase (Q4UVD7; by sequence model)
- Xanthomonas campestris pv. campestris (strain ATCC 33913 / DSM 3586 / NCPPB 528 / LMG 568 / P 25): cmk, Cytidylate kinase (Q8P8P4; by sequence model)
- Xanthomonas campestris pv. campestris (strain B100): cmk, Cytidylate kinase (B0RSA3; by sequence model)
- Xanthomonas citri pv. citri (strain 306): cmk, Cytidylate kinase (Q8PK76; by sequence model)
- Xanthomonas euvesicatoria pv. vesicatoria (strain 85-10) (Xanthomonas campestris pv. vesicatoria): cmk, Cytidylate kinase (Q3BSN5; by sequence model)
- Xanthomonas oryzae pv. oryzae (strain KACC10331 / KXO85): cmk, Cytidylate kinase (Q5H0T8; by sequence model)
- Xanthomonas oryzae pv. oryzae (strain MAFF 311018): cmk, Cytidylate kinase (Q2P3S3; by sequence model)
- Xanthomonas oryzae pv. oryzae (strain PXO99A): cmk, Cytidylate kinase (B2SLH6; by sequence model)
- Xenopus laevis (African clawed frog): cmpk1, UMP-CMP kinase (Q7ZX23; by sequence model)
- Xenopus tropicalis (Western clawed frog) (Silurana tropicalis): cmpk1, UMP-CMP kinase (Q28H12; by sequence model)
- Xylella fastidiosa (strain 9a5c): cmk, Cytidylate kinase (Q9PAQ6; by sequence model)
- Xylella fastidiosa (strain M12): cmk, Cytidylate kinase (B0U3S8; by sequence model)
- Xylella fastidiosa (strain M23): cmk, Cytidylate kinase (B2I6X2; by sequence model)
- Xylella fastidiosa (strain Temecula1 / ATCC 700964): cmk, Cytidylate kinase (Q87BJ6; by sequence model)
- Yersinia enterocolitica serotype O:8 / biotype 1B (strain NCTC 13174 / 8081): cmk, Cytidylate kinase (A1JMI5; by sequence model)
- Yersinia pestis: cmk, Cytidylate kinase (Q8ZGB3; by sequence model)
- Yersinia pestis (strain Pestoides F): cmk, Cytidylate kinase (A4TN17; by sequence model)
- Yersinia pestis bv. Antiqua (strain Angola): cmk, Cytidylate kinase (A9R7I3; by sequence model)
- Yersinia pestis bv. Antiqua (strain Antiqua): cmk, Cytidylate kinase (Q1CA72; by sequence model)
- Yersinia pestis bv. Antiqua (strain Nepal516): cmk, Cytidylate kinase (Q1CGG6; by sequence model)
- Yersinia pseudotuberculosis serotype I (strain IP32953): cmk, Cytidylate kinase (Q66CI7; by sequence model)
- Yersinia pseudotuberculosis serotype IB (strain PB1/+): cmk, Cytidylate kinase (B2KA24; by sequence model)
- Yersinia pseudotuberculosis serotype O:1b (strain IP 31758): cmk, Cytidylate kinase (A7FJW8; by sequence model)
- Yersinia pseudotuberculosis serotype O:3 (strain YPIII): cmk, Cytidylate kinase (B1JRD8; by sequence model)

Literature: PMID:19181797, PMID:23416111, PMID:7836281, PMID:11827479, PMID:9126287
